Reaction: GGGG + 2-chloro-4-nitrophenol = GGGG-beta-CNP + H2O
Not balanced or not checked.
Compounds:
- GGGG (MNXM1099975; sabiorkM:30552)
- 2-chloro-4-nitrophenol (MNXM165876; chebi:208164), C6H4ClNO3, charge 0, SMILES O=[N+]([O-])C1=CC(Cl)=C(O)C=C1
- GGGG-beta-CNP (MNXM1099976; sabiorkM:30553)
- H2O (WATER; mnx:WATER), H2O, charge 0, SMILES [H]O[H]

The same reaction in each source database:
- SABIO-RK: H2O + GGGG-beta-CNP = 2-Chloro-4-nitrophenol + GGGG

Names: xyloglucan-specific endo-beta-1,4-glucanase
EC numbers: 3.2.1.151 (xyloglucan-specific endo-beta-1,4-glucanase)
Source identifiers: SABIO-RK 14692
MetaNetX MNXR172526
